furtrethonium
Homo sapiens, Comparative Toxicogenomics Database, MeSH C028530

Interactions in context:
- brucine promotes the reaction [furtrethonium binds to CHRM1 protein] (PMID 9224827)
- CHRM1 protein binds to furtrethonium (PMID 9224827)
- CHRM2 protein binds to furtrethonium (PMID 9224827)
- eburnamonine promotes the reaction [furtrethonium binds to CHRM2 protein] (PMID 9224827)
- brucine promotes the reaction [furtrethonium binds to CHRM3 protein] (PMID 9224827)
- CHRM3 protein binds to furtrethonium (PMID 9224827)
- brucine promotes the reaction [furtrethonium binds to CHRM4 protein] (PMID 9224827)
- CHRM4 protein binds to furtrethonium (PMID 9224827)
